Pathway figure: Examples of in vitro molecular action of quercetin (Q) in cited cellular experiments
Paper: Pharmacological Effect of Quercetin in Hypertension and Its Potential Application in Pregnancy-Induced Hypertension: Review of In Vitro, In Vivo, and Clinical Studies. Marcin Ożarowski, et al. Evid Based Complement Alternat Med. 2018;2018:7421489. PMC6304490, F2
Possible Homo sapiens genes, matched automatically to the figure's text: WAS, TGFA, MMP1, AR, FOS, JUN

Caption: Examples of in vitro molecular action of quercetin (Q) in cited cellular experiments. Red arrows indicate the directions of interaction of intracellular proteins during signal transduction. Arrows marked in gray represent the direction of signaling in the cell or secretion beyond its expiration. The symbol of the swash in the wheel (red color) describes action of quercetin: prevention, inhibition, decrease, reduction, or downregulation of level (expression) or activity. Abbreviations: GPCR: G protein-coupled receptor; PLC: phospholipase C; PKC: protein kinase C; IKK: inhibitor of nuclear factor kappa-B kinase subunit beta; NF-κB: nuclear factor-κB; RAS, RAF, MEK, MAPK (p38 mitogen-activated protein kinase), ERK (extracellular signal-regulated kinase) pathway: Ras protein family members of small GTPases, involved in transmitting signals within cells (cellular signal transduction); Fos: protooncogenic transcription factor of the bZIP family, protooncogene; JUNKs (JNKs): c-Jun N-terminal kinases; Jun: one of the c-Jun N-terminal kinases; TNF-α: tumor necrosis factor α; IL-6, IL-8, IL-1β: inflammatory interleukins; COX-2: cyclooxygenase-2; iNOS: inducible NO synthase.
